GR 103691
Homo sapiens, Comparative Toxicogenomics Database, MeSH C105771

GR 103691 results in decreased activity of protein:
- KCNH2 (PMID 28551711)
